Organism: Bacillus licheniformis (strain ATCC 14580 / DSM 13 / JCM 2505 / CCUG 7422 / NBRC 12200 / NCIMB 9375 / NCTC 10341 / NRRL NRS-1264 / Gibson 46)

Sub-pathway: chorismate from D-erythrose 4-phosphate and phosphoenolpyruvate
Step 2 of 7: 3-dehydroquinate synthase, gene aroB (BLi02405), UniProt Q65I29, EC 4.2.3.4
  7-phospho-2-dehydro-3-deoxy-D-arabino-heptonate = 3-dehydroquinate + phosphate [RHEA:21968]
  Cofactors: Co(2+), Zn(2+), NAD(+)
  Location: Cytoplasm
  Function: Catalyzes the conversion of 3-deoxy-D-arabino-heptulosonate 7-phosphate (DAHP) to dehydroquinate (DHQ).
  Evidence for the pathway: by sequence model
Step 3 of 7: 3-dehydroquinate dehydratase, gene aroD (BLi00939), UniProt Q65M66, EC 4.2.1.10
  3-dehydroquinate = 3-dehydroshikimate + H2O [RHEA:21096]
  Function: Involved in the third step of the chorismate pathway, which leads to the biosynthesis of aromatic amino acids. Catalyzes the cis-dehydration of 3-dehydroquinate (DHQ) and introduces the first double bond of the aromatic ring to yield 3-dehydroshikimate.
  Evidence for the pathway: by sequence model
Step 3 of 7: 3-dehydroquinate dehydratase, gene aroQ (BLi02618), UniProt Q65HH2, EC 4.2.1.10
  3-dehydroquinate = 3-dehydroshikimate + H2O [RHEA:21096]
  Evidence for the pathway: by sequence model
Step 4 of 7: Shikimate dehydrogenase (NADP(+)), gene aroE (BLi02759), UniProt Q65H34, EC 1.1.1.25
  shikimate + NADP(+) = 3-dehydroshikimate + NADPH + H(+) [RHEA:17737]
  Function: Involved in the biosynthesis of the chorismate, which leads to the biosynthesis of aromatic amino acids. Catalyzes the reversible NADPH linked reduction of 3-dehydroshikimate (DHSA) to yield shikimate (SA).
  Evidence for the pathway: by sequence model
Step 5 of 7: Shikimate kinase, gene aroK (BLi00371), UniProt Q65NN5, EC 2.7.1.71
  shikimate + ATP = 3-phosphoshikimate + ADP + H(+) [RHEA:13121]
  Cofactors: Mg(2+)
  Location: Cytoplasm
  Function: Catalyzes the specific phosphorylation of the 3-hydroxyl group of shikimic acid using ATP as a cosubstrate.
  Evidence for the pathway: by sequence model
Step 6 of 7: 3-phosphoshikimate 1-carboxyvinyltransferase, gene aroA (BLi02395), UniProt Q65I39, EC 2.5.1.19
  3-phosphoshikimate + phosphoenolpyruvate => 5-O-(1-carboxyvinyl)-3-phosphoshikimate + phosphate [RHEA:21256]
  Location: Cytoplasm
  Function: Catalyzes the transfer of the enolpyruvyl moiety of phosphoenolpyruvate (PEP) to the 5-hydroxyl of shikimate-3-phosphate (S3P) to produce enolpyruvyl shikimate-3-phosphate and inorganic phosphate.
  Evidence for the pathway: by sequence model
Step 7 of 7: Chorismate synthase, gene aroC (BLi02406), UniProt Q65I28, EC 4.2.3.5
  5-O-(1-carboxyvinyl)-3-phosphoshikimate = chorismate + phosphate [RHEA:21020]
  Cofactors: FMNH2
  Function: Catalyzes the anti-1,4-elimination of the C-3 phosphate and the C-6 proR hydrogen from 5-enolpyruvylshikimate-3-phosphate (EPSP) to yield chorismate, which is the branch point compound that serves as the starting substrate for the three terminal pathways of aromatic amino acid biosynthesis. This reaction introduces a second double bond into the aromatic ring system.
  Evidence for the pathway: by sequence model

Pathway: chorismate biosynthesis (metabolic intermediate biosynthesis) in Bacillus licheniformis (strain ATCC 14580 / DSM 13 / JCM 2505 / CCUG 7422 / NBRC 12200 / NCIMB 9375 / NCTC 10341 / NRRL NRS-1264 / Gibson 46).
